Pathway: coenzyme F0 biosynthesis
Organism: Nocardia farcinica (strain IFM 10152)

Class: Cofactor biosynthesis

Member: FO synthase, gene fbiC (NFA_47520), UniProt Q5YQD7, EC 4.3.1.32, 2.5.1.147
  5-amino-6-(D-ribitylamino)uracil + L-tyrosine + S-adenosyl-L-methionine = 5-amino-5-(4-hydroxybenzyl)-6-(D-ribitylimino)-5,6-dihydrouracil + 2-iminoacetate + 5'-deoxyadenosine + L-methionine + H(+) [RHEA:55200]
  5-amino-5-(4-hydroxybenzyl)-6-(D-ribitylimino)-5,6-dihydrouracil + S-adenosyl-L-methionine = 7,8-didemethyl-8-hydroxy-5-deazariboflavin + 5'-deoxyadenosine + L-methionine + NH4(+) + H(+) [RHEA:55204]
  Cofactors: [4Fe-4S] cluster
  Function: Catalyzes the radical-mediated synthesis of 7,8-didemethyl-8-hydroxy-5-deazariboflavin (FO) from 5-amino-6-(D-ribitylamino)uracil and L-tyrosine.
